# EOMES (eomesodermin)

Organism: Homo sapiens
Source: OmniPath curated transcription factor targets

Targets, with the resources that list them (1):
- IFNG (interferon gamma): CollecTRI, CytReg, DoRothEA, ExTRI, TRRUST; PMID 17301952, 18178806, 20056084, 22078635, 23609452, 23768572, 24006458, 26749212 and 1 more
